MNXR159731: reaction in the MetaNetX namespace

Reaction: 2-hydroxy-5-methylsulfanyl-3-oxopent-1-enyl phosphate = 1-deoxy-D-xylulose 5-phosphate + methanethiol
Not balanced or not checked.
Compounds:
- 2-hydroxy-5-methylsulfanyl-3-oxopent-1-enyl phosphate (MNXM1371684; chebi:59505), C6H9O6PS, charge -2, SMILES CSCCC(=O)C(O)=COP(=O)([O-])[O-]
- 1-deoxy-D-xylulose 5-phosphate (MNXM622; chebi:57792), C5H9O7P, charge -2, SMILES CC(=O)[C@@H](O)[C@H](O)COP(=O)([O-])[O-]
- methanethiol (MNXM652; chebi:16007), CH4S, charge 0, SMILES [H]SC([H])([H])[H]

The same reaction in each source database:
- BiGG MX15PSL: 1-deoxy-D-xylulose 5-phosphate + Methanethiol CH4S = H+ + 2 hydroxy 3 keto 5 methylthiopentenyl 1 phosphate C6H8O6PS
